Kinase: RPS6KB1 (ribosomal protein S6 kinase B1)
Species: Homo sapiens
Database: PhosphoSitePlus kinase-substrate dataset
Notation: residue and position, then seven residues on each side, with modifiable residues in lower case

Substrates (37):
- BACH2 (BACH transcriptional regulator 2): S521 ETRTRTssSCSsYsY (in vivo); S520 LETRTRTssSCSsYs (in vivo)
- CAD (carbamoyl-phosphate synthetase 2, aspartate transcarbamylase, and dihydroorotase): S1859 PPRIhRAsDPGLPAE (in vivo and in vitro)
- CCT2 (chaperonin containing TCP1 subunit 2): S260 GsRVRVDstAkVAEI in Cpn60_TCP1 (in vivo and in vitro)
- CDK1 (cyclin dependent kinase 1): S39 MkkIRLEsEEEGVPs in Pkinase (in vivo and in vitro)
- DEPTOR (DEP domain containing MTOR interacting protein): S287 sMssCGssGyFsssP (in vivo and in vitro); S286 ssMssCGssGyFsss (in vivo and in vitro); S291 CGssGyFsssPtLss (in vivo and in vitro)
- EEF2K (eukaryotic elongation factor 2 kinase): S366 sPQVRtLsGSRPPLL (in vivo and in vitro)
- EGLN1 (egl-9 family hypoxia inducible factor 1): S125 ADPAAAAsPCRAAAG (in vivo)
- EIF4B (eukaryotic translation initiation factor 4B): S422 RERsRtGsEssQtGt (in vivo)
- EPRS1 (glutamyl-prolyl-tRNA synthetase 1): S999 NQGGGLsssGAGEGQ (in vivo and in vitro); S999 NQGGGLsssGAGEGQ (in vitro)
- ESR1 (estrogen receptor 1): S167 GGRERLAsTNDkGSM in Oest_recep (in vivo and in vitro)
- FMR1 (fragile X messenger ribonucleoprotein 1): S500 NSEASNAsETESDHR in FXMRP1_C_core (in vitro)
- GLI1 (GLI family zinc finger 1): S84 LTKKRALsISPLSDA (in vivo and in vitro)
- GSK3B (glycogen synthase kinase 3 beta): S9 SGRPRttsFAEsCkP (in vitro); S9 SGRPRttsFAEsCkP (in vivo)
- H2BC3 (H2B clustered histone 3): S36 RKRsRkEsysIyVyk in Histone (in vivo and in vitro)
- IRS1 (insulin receptor substrate 1): S636 sGDyMPMsPKsVSAP (in vivo, mouse kinase); S307 TRRsRtEsItAtsPA (in vivo, mouse kinase); S639 yMPMsPKsVSAPQQI (in vivo, mouse kinase); S312 tEsItAtsPAsMVGG (in vivo, mouse kinase); S616 DDGyMPMsPGVAPVP (in vivo, mouse kinase); S636 sGDyMPMsPKsVSAP (in vivo and in vitro); S307 TRRsRtEsItAtsPA (in vivo and in vitro); S527 RFRKRtHsAGtsPtI (in vitro); S270 EFRPRsKsQSssNCs (in vivo and in vitro); S1101 GCRRRHssEtFsStP (in vivo and in vitro)
- KHSRP (KH-type splicing regulatory protein): S395 DLLQSLrsGPPGPPG (in vivo)
- LTC4S (leukotriene C4 synthase): S36 ARRAFRVsPPLtTGP in MAPEG (in vitro)
- MAPT (microtubule associated protein tau): S262 NVKskIGstENLkHQ in Tubulin-binding (in vitro); S214 GsRsRtPsLPtPPtR (in vitro); T212 tPGsRsRtPsLPtPP (in vitro)
- MRE11 (MRE11 double strand break repair nuclease): T597 sQrGrADtGLETSTr (in vivo and in vitro)
- MSH6 (mutS homolog 6): S309 RMVtGNGsLKRKSSR (in vivo and in vitro)
- MTOR (mechanistic target of rapamycin kinase): S2448 RsRtRtDsysAGQsV (in vivo and in vitro); T2446 NKRsRtRtDsysAGQ (in vivo and in vitro)
- MXD1 (MAX dimerization protein 1): S145 IERIRMDsIGSTVSS (in vivo and in vitro)
- NCBP1 (nuclear cap binding protein subunit 1): S7 _MSRRRHsDENDGGQ (in vivo); S22 PHKRRKtsDANEtED (in vivo); T21 QPHKRRKtsDANEtE (in vivo)
- NDRG2 (NDRG family member 2): S350 RsRsRtLsQssEsGt (in vitro); S332 LsRsRtAsLtsAAsV (in vitro)
- PDCD4 (programmed cell death 4): S67 kRRLRKNssRDsGrG (in vivo); S457 RGRKRFVsEGDGGRL (in vivo)
- PIP5K1C (phosphatidylinositol-4-phosphate 5-kinase type 1 gamma): T553 QPRYRRRtQssGQDG (in vivo and in vitro); S555 RYRRRtQssGQDGRP (in vivo and in vitro)
- POLDIP3 (DNA polymerase delta interacting protein 3): S385 PRRVNsAsSsNPPAE (in vivo and in vitro); S383 ELPRRVNsAsSsNPP (in vivo and in vitro)
- RICTOR (RPTOR independent companion of MTOR complex 2): T1135 NRRIRtLtEPsVDFN in RICTOR_phospho (in vivo and in vitro)
- RPS6 (ribosomal protein S6): S240 RLssLRAstsKsEss (in vivo, rat kinase); S244 LRAstsKsEssQK__ (in vivo, rat kinase); S240 RLssLRAstsKsEss (in vivo and in vitro); S244 LRAstsKsEssQK__ (in vivo and in vitro); S236 AKRRRLssLRAstsK (in vivo and in vitro); S235 IAKRRRLssLRAsts (in vivo and in vitro)
- RPS6KB1 (ribosomal protein S6 kinase B1): T412 NQVFLGFtyVAPsVL in Pkinase_C (in vivo)
- SMN1 (survival of motor neuron 1, telomeric): S49 AyDkAVAsFkHALkN in SMN (in vivo and in vitro)
- SRPK2 (SRSF protein kinase 2): S494 HDRSRtVsAsstGDL (in vivo)
- TARBP2 (TARBP2 subunit of RISC loading complex): S283 ILSLRsCsLGsLGAL (in vitro)
- TP63 (tumor protein p63): S560 LARLGCSsCLDYFTT in SAM_2 (in vivo and in vitro)
- TRIB2 (tribbles pseudokinase 2): S83 FRAVHLHsGEELVCK in Pkinase (in vivo)
- URI1 (URI1 prefoldin like chaperone): S372 AKRKRKNstGsGHsA (in vivo and in vitro)
- ZBTB33 (zinc finger and BTB domain containing 33): T606 yLSDRSStIPAMkDD (in vivo)
